MNXR175132: xenobiotic-transporting ATPase

Reaction: H(+) (MNXM1) [side 1] + ADP (MNXM40333) [side 1] + gentamicin X2 (MNXM54877) [side 2] + phosphate (MNXM9) [side 1] = ATP (MNXM3) [side 1] + gentamicin X2 (MNXM54877) [side 1] + H2O (WATER) [side 1]
Mass and charge balanced. Transport between compartments.
EC numbers: 3.6.3.44 (Transferred entry: 7.6.2.2)

The same reaction in each source database:
- ModelSEED rxn18830 (xenobiotic-transporting ATPase; 3.6.3.44-RXN.ce.metaexp.CPD-14214_CPD-14214; ATP phosphohydrolase (steroid-exporting); ATP phosphohydrolase (xenobiotic-exporting); MDR protein; P-glycoprotein; PDR protein; multidrug-resistance protein; pleiotropic-drug-resistance protein; steroid-transporting ATPase): H2O [inside] + ATP [inside] + Gentamicin X2 [inside] = ADP [inside] + Phosphate [inside] + H+ [inside] + Gentamicin X2 [outside]
